MAF1 (SGD:S000002412)
Organism: Saccharomyces cerevisiae S288C
Type: Gene Ontology causal activity model

Annotated activities:
- MAF1 has RNA polymerase III core binding [direct assay: PMID 20887893]
- MAF1 acts in negative regulation of transcription by RNA polymerase III [mutant phenotype: PMID 16762835]
Other statements:
- MAF1 (located in cytoplasm) [direct assay: PMID 16762835]
- MAF1 (located in nucleolus) [direct assay: PMID 19574957]
- MAF1 (located in nucleus) [direct assay: PMID 16762835]